RAF1: innate immunity interactions
Curated in InnateDB. Organism: Homo sapiens.

- ALOX15 physically associates with PEBP1 and RAF1 (physical association). anti bait coimmunoprecipitation, bronchial epithelial cell, PMID 21831839
- PEBP1 physically associates with RAF1 (physical association). anti bait coimmunoprecipitation, epithelial cell, bronchial epithelial cell, PMID 21831839
- RAF1 physically associates with PEBP1 (physical association). anti bait coimmunoprecipitation, bronchial epithelial cell, PMID 21831839